Class: nuclear hormone receptor

Members:
Peroxisome proliferator-activated receptor-α: PPARA (peroxisome proliferator activated receptor alpha)
Peroxisome proliferator-activated receptor-β/δ: PPARD (peroxisome proliferator activated receptor delta)
Peroxisome proliferator-activated receptor-γ: PPARG (peroxisome proliferator activated receptor gamma)

Target family: 1C. Peroxisome proliferator-activated receptors